Organism: Homo sapiens
Source: CollecTRI
Content: signed transcription factor to target gene interactions collected from curated and text-mined resources

Activated targets (2):
- IL10 (interleukin 10): CytReg, ExTRI; PMID 21383239, 21460847, 23028054, 28100679
- IL3 (interleukin 3): ExTRI, SIGNOR; PMID 12023274, 15087429, 7565758

Repressed targets (13):
- AREG (amphiregulin): ExTRI, NTNU curated, TRRUST; PMID 1620116, 21212137
- BCL2L1 (BCL2 like 1): GEREDB; PMID 10082541
- CYP3A4 (cytochrome P450 family 3 subfamily A member 4): ExTRI, GEREDB, SIGNOR; PMID 18004209
- EREG (epiregulin): ExTRI, NTNU curated, TRRUST; PMID 1620116, 21212137
- FGF21 (fibroblast growth factor 21): ExTRI, GEREDB; PMID 20851878, 23283977
- IL12B (interleukin 12B): CytReg, ExTRI; PMID 21383239
- IL13 (interleukin 13): CytReg, ExTRI, IntAct; PMID 21460847, 21499227
- PER1 (period circadian regulator 1): ExTRI, SIGNOR; PMID 11316793, 17327493
- PGR (progesterone receptor): NTNU curated, TRRUST; PMID 1620116, 21212137
- PHEX (phosphate regulating endopeptidase X-linked): ExTRI, NTNU curated; PMID 21826652
- PTGS2 (prostaglandin-endoperoxide synthase 2): ExTRI, GEREDB, NTNU curated, TRRUST; PMID 12743120, 1620116, 21212137
- SOSTDC1 (sclerostin domain containing 1): SIGNOR; PMID 25338303
- SREBF1 (sterol regulatory element binding transcription factor 1): ExTRI, NTNU curated; PMID 23422505

Targets with no sign in the literature, counted as activated by default (23):
- VWF (von Willebrand factor): ExTRI, TRRUST; PMID 15498853
- CYP7A1 (cytochrome P450 family 7 subfamily A member 1): ExTRI, NTNU curated; PMID 17660447
- APP (amyloid beta precursor protein): TRRUST; PMID 22947103
- EHMT2 (euchromatic histone lysine methyltransferase 2): ExTRI; PMID 23283977
- GADD45B (growth arrest and DNA damage inducible beta): ExTRI; PMID 23630076
- IL1B (interleukin 1 beta): CytReg, DoRothEA-A, HTRI, TRRUST; PMID 8547328
- BMP4 (bone morphogenetic protein 4): ExTRI; PMID 24794868
- CD3E (CD3 epsilon subunit of T-cell receptor complex): ExTRI; PMID 23340290
- TNFSF10 (TNF superfamily member 10): CytReg, ExTRI, NTNU curated, TRRUST; PMID 23630076
- IL33 (interleukin 33): ExTRI; PMID 24337373
- SPMAP2 (sperm microtubule associated protein 2): ExTRI; PMID 23283977
- HPGD (15-hydroxyprostaglandin dehydrogenase): TRRUST; PMID 1620116
- PTH (parathyroid hormone): ExTRI; PMID 21826652
- IL2RB (interleukin 2 receptor subunit beta): ExTRI; PMID 22210872
- IFNG (interferon gamma): ExTRI, TRRUST; PMID 7565758
- CD28 (CD28 molecule): ExTRI; PMID 23340290
- PER2 (period circadian regulator 2): ExTRI; PMID 17274955, 23496259
- PVR (PVR cell adhesion molecule): ExTRI; PMID 7565758
- ARNT (aryl hydrocarbon receptor nuclear translocator): ExTRI; PMID 23567972
- PTHLH (parathyroid hormone like hormone): ExTRI; PMID 18829486, 21826652
- CD40LG (CD40 ligand): ExTRI; PMID 23340290
- ABCB1 (ATP binding cassette subfamily B member 1): ExTRI, GEREDB; PMID 18773899
- CD86 (CD86 molecule): ExTRI; PMID 24337373

Transcription factor: NFIL3 (nuclear factor, interleukin 3 regulated)
